Caption: Enhancement of the eNOS-mediated vascular signaling by H2S. On the level of direct biochemical interactions, H2S reacts with NO to produce biologically active S/N species (arrow 1). In addition, H2S has the capacity to release NO from stable and semi-stable “NO storage pools” (e.g., nitrite, nitrosothiols, peroxynitrite) (arrow 2). In addition, H2S can stimulate intracellular Ca2+ mobilization in endothelial cells (arrow 3), which stimulates eNOS via the calcium-calmodulin system. Importantly, H2S can activate the PI3K pathway by either by sulfhydrative inactivation of PTEN (arrow 4) or by sulfhydrative inactivation of PTP1B (arrow 5). These processes lead to the enhancement of the PI3K pathway, culminating in the elevation of intracellular PIP3 levels. PIP3, in turn, activates Akt, which, then, acts on various downstream kinases and phosphatases (not shown). The end-result is the phosphorylation on an activating serine of eNOS (Ser1177). Calcium mobilization and Akt activation both stimulate eNOS, resulting in increased eNOS-dependent endothelial NO production upon eNOS-stimulating factors, e.g., binding of various calcium-mobilizing hormones acetylcholine or VEGF to their receptors on the endothelial cell membrane (not shown). H2S also induce a direct posttranslational modification of eNOS via sulfhydration on Cys443 (arrow 6). This action, in turn, further activates and stabilizes eNOS by promoting its dimerization. There is also some evidence that in some experimental systems H2S can stimulate the expression of eNOS mRNA (arrow 7), putatively increasing eNOS protein levels. Further downstream, NO produced by eNOS binds to soluble guanylate cyclase (sGC), and induces the formation of cGMP. In endothelial cells, in the context of endothelial cell proliferation and migration, the sGC target of NO is in the endothelial cell itself. In the context of the endothelium-dependent relaxation, NO diffuses from the endothelial cell to the underlying vascular smooth muscle cell, where it binds to its sGC target in the vascular smooth muscle cytosol. (The endothelial cell and the smooth muscle cell sGC targets are not separated in the current scheme). H2S stimulates the sGC/cGMP pathway via several distinct mechanisms. As a reducing agent, H2S can induce the stabilization of sGC in its reduced, NO-responsive form (arrow 8). H2S can also react with cGMP to form 8-SH-cGMP (arrow 9), which is biologically active and less sensitive to enzymatic degradation by PDE5. In addition, H2S, by inhibiting PDE5 (arrow 10), suppresses the degradation of cGMP, thereby ensuring that the cGMP levels remain high for a longer period of time, thereby enhancing the activation of its downstream protein kinase, PKG. Finally, the degradation of H2S to intracellular polysulfides can induce the oxidative activation of PKG (arrow 11). These processes culminate in the prototypical vascular biological responses induced by both NO and H2S such as angiogenesis and vasorelaxation. Depending on the biological context, H2S may also stimulate vascular responses via pathways that do not involve the eNOS pathway (arrow 12).
Paper: Hydrogen sulfide, an enhancer of vascular nitric oxide signaling: mechanisms and implications. Csaba Szabo. Am J Physiol Cell Physiol. 2017 Jan 1;312(1):C3-C15. PMC5283895, F1
Pathway figure: Enhancement of the eNOS-mediated vascular signaling by H2S
